Organism: Homo sapiens

Steps, following the curated links (steps without a link are placed after those that make their inputs):

1. MAL binds PIP2-rich regions in the plasma membrane
Upon LPS stimulation, Mal(TIRAP) was shown to bind to PIP2-rich regions on the cell surface trough its phosphatidylinositol 4,5-bisphosphate-binding domain [Kagan JC and Medzithov R 2007]. TLR2 or 4 associates with Mal(TIRAP) on the cell surface, which in turn facilitates the binding of MyD88 to the activated TLR, leading to NF-kB and MAPK activation [Nunez Miguel R et al 2007, Nagpal K et al 2009].
TIRAP [cytosol] + PIP2 [plasma membrane] => MAL:PI(4,5)P2 [plasma membrane]
Where:
  PIP2 = 1-phosphatidyl-1D-myo-inositol 4,5-bisphosphate(5-)
  MAL:PI(4,5)P2 = complex of TIRAP, PIP2
Evidence (PubMed): 19509286, 16751103, 11544529, 15585605
Follows, from another pathway: PI4P is phosphorylated to PI(4,5)P2 by PIP5K1A-C at the plasma membrane

2. Activated TLR2/4 interacts with MAL (TIRAP)
TIRAP/Mal-deficient mice showed normal responses to the TLR3, TLR5, TLR7, and TLR9 ligands, but were defective in TLR4 and TLR2 ligand-induced proinflammatory cytokine production (Horng et al. 2002,Yamamoto et al. 2002). In contrast, TLR4 ligand-induced activation of IRF-3 and expression of IFN-inducible genes were not impaired in TIRAP/Mal knockout macrophages or in mice lacking both MyD88 and TIRAP/Mal (Horng et al. 2002,Yamamoto et al. 2002). Thus, TIRAP/Mal is an essential adapter that is involved in the MyD88-dependent pathway via TLR4 and TLR2, but not in the MyD88-independent pathway. Mal contains a phosphatidylinositol 4,5-bisphosphate-binding domain required for retention in the plasma membrane. The intracellular TIR domains of TLR2 or 4 associate with Mal at the cytoplasmic side of the plasma membrane, which in turn facilitates the binding of MyD88 to the activated TLR, leading to NF-kB and MAPK activation [Nunez Miguel et al 2007].
Activated TLR1:2 or TLR 2:6 heterodimers or TLR4 homodimer + 2 MAL:PI(4,5)P2 => MAL:PI(4,5)P2:activated TLR2/4
Takes place in: plasma membrane
Where:
  Activated TLR1:2 or TLR 2:6 heterodimers or TLR4 homodimer = any of TLR1:TLR2:TLR1/2 ligand:CD14, TLR6:TLR2:ligand:CD14:CD36, TLR4:LY96:LPS:CD14, TLR4:LY96:endogenous DAMP
  TLR1:TLR2:TLR1/2 ligand:CD14 = complex of TLR1:TLR2, TLR1:TLR2 ligand:CD14
  TLR1:TLR2 = complex of TLR2, TLR1
  TLR1:TLR2 ligand:CD14 = complex of GPI-N345-CD14, TLR1:TLR2 recognized ligand
  GPI-N345-CD14: with N-asparaginyl-glycosylphosphatidylinositolethanolamine at 345
  TLR1:TLR2 recognized ligand = any of PorB Homotrimer, Triacyl lipopeptide
  PorB Homotrimer = complex of 3 Major outer membrane protein P (porB)
  TLR6:TLR2:ligand:CD14:CD36 = complex of TLR6/2 ligand:CD14:CD36, TLR6:TLR2
  TLR6/2 ligand:CD14:CD36 = complex of TLR6:TLR2 recognized ligand, GPI-N345-CD14, 4xPalmC-CD36
  TLR6:TLR2 recognized ligand = any of Clostridial peptidoglycan, Diacyl lipopeptide, LTA, mip
  Clostridial peptidoglycan = peptidoglycan
  LTA = lipoteichoic acid
  4xPalmC-CD36: with S-palmitoyl-L-cysteine at 3, S-palmitoyl-L-cysteine at 464, S-palmitoyl-L-cysteine at 466, S-palmitoyl-L-cysteine at 7
  TLR6:TLR2 = complex of TLR2, TLR6
  TLR4:LY96:LPS:CD14 = complex of 2 TLR4:LY96, 2 LPS, CD14
  TLR4:LY96 = complex of 2xN4GlycoAsn-LY96, 2xN4GlycoAsn-TLR4
  2xN4GlycoAsn-LY96: with N4-glycosyl-L-asparagine at 26, N4-glycosyl-L-asparagine at 114
  2xN4GlycoAsn-TLR4: with N4-glycosyl-L-asparagine at 526, N4-glycosyl-L-asparagine at 575
  LPS = lipopolysaccharide
  CD14 = any of CD14(20-345), GPI-N345-CD14
  TLR4:LY96:endogenous DAMP = any of HMGB1:TLR4:MD2, S100A1:TLR4:LY96, TLR4:MD2:calprotectin, TLR4:LY96:cleaved fibrinogen
  HMGB1:TLR4:MD2 = complex of TLR4:LY96, HC23,45-HMGB1
  HC23,45-HMGB1: with L-cystine (cross-link) at 23
  S100A1:TLR4:LY96 = complex of TLR4:LY96, S100A1 dimer:Ca(2+)
  S100A1 dimer:Ca(2+) = complex of 4 Ca2+, 2 S100A1
  TLR4:MD2:calprotectin = complex of calprotectin, TLR4:LY96
  calprotectin = complex of S100A8, S100A9
  TLR4:LY96:cleaved fibrinogen = complex of TLR4:LY96, FGA, FGB, FGG
  FGA, FGB, FGG = any of FGA(20-35), FGB(31-44), FGG
  MAL:PI(4,5)P2:activated TLR2/4 = complex of Activated TLR1:2 or TLR 2:6 heterodimers or TLR4 homodimer, 2 MAL:PI(4,5)P2
Evidence (PubMed): 12447441, 12447442, 17726518, 19592497
Follows, from another pathway: Transfer of LPS onto TLR4; TLR1:TLR2 is recruited to ligand:CD14; TLR6:TLR2 is recruited to ligand:CD14:CD36; HMGB1 binds TLR4:MD2; Calprotectin binds TLR4:MD2; S100A1 binds TLR4:LY96; Cleaved fibrinogen products bind TLR4:LY96
Leads to: step 3

3. Activated TLR2/4:MAL interacts with BTK
Bruton's tyrosine kinase (BTK) is a cytoplasmic protein tyrosine kinase, which plays an essential role in B cell receptor (BCR) signaling (Brunner C et al. 2005). BTK has been also implicated in TLR signaling (Lee KG et al. 2012, Jefferies CA et al. 2003; Doyle SL et al. 2007). Interaction studies revealed that BTK can associate with intracellular TIR-domains of TLRs 4, 6, 8 and 9. Furthermore, BTK was found to interact with other proteins involved in TLR2/4 signaling - MyD88, MAL and IRAK-1 (Jefferies CA et al. 2003)
Loss of BTK function causes X-linked agammaglobulinemia (XLA), a rare primary immunode?ciency disease with severe defects in early B-cell development resulting in an almost complete absence of peripheral B cells and severely reduced serum levels of immunoglobulins of all classes (Väliaho J et al. 2006). Affected individuals suffer from recurrent bacterial and enteroviral infections. It remains unclear whether XLA patients have normal or impared TLR signaling functions. LPS-stimulated monocytes from XLA patients were found to produce reduced amounts of TNFalpha (Horwood NJ et al. 2003), These data contradict a study that showed enhanced amounts of TNFalpha and IL6 comparing to control cells, starting at 6 hours and extending for 48 hours (Marron TU et al. 2012). The other group reported similar expression TNFalpha upon TLR4 triggering, compared with healthy control cells (Perez de Diego R et al. 2006). Thus, the effect of BTK deficiency on TLR-mediated inflammation needs to be further clarified.
2 BTK [cytosol] + MAL:PI(4,5)P2:activated TLR2/4 [plasma membrane] => MAL:PI(4,5)P2:BTK:activated TLR2/4 [plasma membrane]
Where:
  MAL:PI(4,5)P2:BTK:activated TLR2/4 = complex of 2 BTK, Activated TLR1:2 or TLR 2:6 heterodimers or TLR4 homodimer, 2 MAL:PI(4,5)P2
Evidence (PubMed): 15944945, 22454496, 16969761, 16751014, 22088613, 12724322, 12810683
Leads to: step 4

4. MAL is phosphorylated by BTK
Upon activation of TLR2/or 4 signaling pathway TIRAP (MAL), a TIR domain–containing adapter protein, undergoes tyrosine phosphorylation (Piao W et al. 2008; Gray P et al. 2006). Bruton's tyrosine kinase (BTK) was shown to mediate the TIRAP phosphorylation (Jefferies CA et al. 2003; Gray P et al. 2006). BTK-specific inhibitor, LFM-A13, blocked the phosphorylation of TIRAP in human monocytic cell line THP-1 stimulated with LPS or macrophage-activating lipopeptide-2 (MALP-2) (Gray P et al. 2006). LFM-A13 also inhibited activation of NFkappaB in LPS-treated THP-1 (Jefferies CA et al. 2003). Besides BTK kinase TIRAP was shown to associate with other kinases such as protein kinase C delta (PKC delta) suggesting their regulatory role in TIRAP activation (Kubo-Murai M et al. 2007).
Tyr86, Tyr106 and Tyr187 were identified as possible phosphorylation sites (Gray P et al. 2006). An additional study has shown that Tyr86, Tyr106, and Tyr159 are important residues, as mutagenesis of these residues impaired TIRAP (MAL) phosphorylation, affected its interaction with BTK and also impaired downstream signaling (Piao W et al. 2008). Structural insights further confirm that BTK phosphorylates TIRAP at positions Tyr86 and Tyr106 (Paracha RZ et al. 2014). BTK-mediated phosphorylation of TIRAP leads to recruitment of suppressor of cytokine signaling 1 (SOCS1), which assembles K48-linked polyubiquitin chains resulting in TIRAP's proteosomal degradation, disrupting the TLR complex, and terminating signaling (Mansell A et al. 2006). TIRAP function is also regulated by the cysteine protease caspase-1, which cleaves the protein in a region of the molecule that interacts with MyD88 and TLR4 (Ulrichts P et al. 2010).
MAL:PI(4,5)P2:BTK:activated TLR2/4 [plasma membrane] + 4 ATP [cytosol] => activated TLR2/4:p-4Y-MAL:PI(4,5)P2:BTK [plasma membrane] + 4 ADP [cytosol]
Catalysed by: MAL:PI(4,5)P2:BTK:activated TLR2/4 [plasma membrane], protein tyrosine kinase activity (active unit: BTK) (EC 2.7.10.2)
Where:
  activated TLR2/4:p-4Y-MAL:PI(4,5)P2:BTK = complex of 2 BTK, 2 p-4Y-TIRAP:PI(4,5)P2, Activated TLR1:2 or TLR 2:6 heterodimers or TLR4 homodimer
  p-4Y-TIRAP:PI(4,5)P2 = complex of p-4Y-TIRAP, PIP2
  p-4Y-TIRAP: with O4'-phospho-L-tyrosine at 86, O4'-phospho-L-tyrosine at 106, O4'-phospho-L-tyrosine at 159, O4'-phospho-L-tyrosine at 187
Evidence (PubMed): 24840642, 17161867, 20048342, 16415872, 12724322, 12810683, 18070880, 16439361
Leads to: step 5

5. MyD88 forms a complex with MAL:activated TLR2/4
MyD88 binds to IRAK (IL-1 receptor-associated kinase) and the receptor heterocomplex (the signaling complex) and thereby mediates the association of IRAK with the receptor. MyD88 therefore couples a serine/threonine protein kinase to the receptor complex.
activated TLR2/4:p-4Y-MAL:PI(4,5)P2:BTK [plasma membrane] + 2 MyD88 [cytosol] => MyD88:MAL:BTK:activated TLR2/4 [plasma membrane]
Inhibited by: SIGIRR [plasma membrane] | SOCS1 [cytosol]
Where:
  MyD88:MAL:BTK:activated TLR2/4 = complex of MYD88 homodimer, activated TLR2/4:p-4Y-MAL:PI(4,5)P2:BTK
  MYD88 homodimer = complex of 2 MyD88
Evidence (PubMed): 12447441, 9430229, 12447442
Leads to: step 6

6. MyD88 oligomerization within the complex of activated TLR:MAL:MyD88
Structural analysis of MyD88:IRAK4 and MyD88:IRAK4:IRAK2 suggested that upon MyD88 recruitment to an activated dimerized TLR the MyD88 death domains clustering induces the formation of Mydosome, a large oligomeric signaling platform (Motshwene PG et al 2009, Lin SC et al 2010). Assembly of these Myddosome complexes brings the kinase domains of IRAKs into proximity for phosphorylation and activation. The oligomer complex stoichiometry was reported as 7:4 and 8:4 for MyD88:IRAK4 (Motshwene PG et al 2009), and 6:4:4 in the complex of MyD88:IRAK4:IRAK2(Lin SC et al 2010).
MyD88:MAL:BTK:activated TLR2/4 [plasma membrane] + 4 MyD88 [cytosol] => oligo-MyD88:TIRAP:BTK:activated TLR [plasma membrane]
Where:
  oligo-MyD88:TIRAP:BTK:activated TLR = complex of activated TLR2/4:p-4Y-MAL:PI(4,5)P2:BTK, MyD88 oligomer
  MyD88 oligomer = complex of 6 MyD88
Evidence (PubMed): 19592493, 20966070, 20485341
Leads to: step 7

7. IRAK4 binds to the activated TLR receptor:MAL:MyD88 complex
IRAK4 is the mammalian homolog of Drosophila melanogaster Tube [Towb P et al 2009; Moncrieffe MC et al 2008]. Like Tube, IRAK4 possesses a conserved N-terminal death domain (DD), which mediates interactions with MyD88 at one binding site and a downstream IRAK kinase at the other, thereby bridging MyD88 and IRAK1/2 association [Towb P et al 2009; Lin SC e al 2010]. IRAK-4 plays a critical role in Toll receptor signaling - any interference with IRAK-4's kinase activity virtually abolishes downstream events. This is not the case with other members of the IRAK family [Suzuki N et al 2002; Li S et al 2002].
oligo-MyD88:TIRAP:BTK:activated TLR [plasma membrane] + 4 IRAK4 [cytosol] => IRAK4:oligo-MyD88:TIRAP:activated TLR [plasma membrane]
Where:
  IRAK4:oligo-MyD88:TIRAP:activated TLR = complex of oligo-MyD88:TIRAP:BTK:activated TLR, 4 IRAK4
Evidence (PubMed): 12297423, 11960013, 19498957, 18829464, 19592493, 20485341
Leads to: step 8

8. IRAK4 autophosphorylation in the complex with activated TLR:MyD88:TIRAP
IRAK4 is activated by autophosphorylation at 3 positions within the kinase activation loop, Thr-342, Thr-345 and Ser-346.
IRAK4:oligo-MyD88:TIRAP:activated TLR [plasma membrane] + 12 ATP [cytosol] => 12 ADP [cytosol] + p-S,2T-IRAK4:oligo-MyD88:TIRAP:activated TLR receptor [plasma membrane]
Catalysed by: IRAK4:oligo-MyD88:TIRAP:activated TLR [plasma membrane], protein serine/threonine kinase activity (active unit: IRAK4) (EC 2.7.11.-)
Where:
  p-S,2T-IRAK4:oligo-MyD88:TIRAP:activated TLR receptor = complex of oligo-MyD88:TIRAP:BTK:activated TLR, 4 p-T342,T345,S346-IRAK4
  p-T342,T345,S346-IRAK4: with O-phospho-L-threonine at 342, O-phospho-L-threonine at 345, O-phospho-L-serine at 346
Evidence (PubMed): 17141195, 17485511
Leads to: step 9

9. IRAK1 or IRAK2 binds to the activated IRAK4 :activated TLR:MyD88:TIRAP complex
IRAK1 is recruited to the TLR complex through binding with IRAK4[Lin SC et al 2010].
IRAK2 has been implicated in IL1R and TLR signaling by the observation that IRAK2 can associate with MyD88 and Mal (Muzio et al. 1997). Like IRAK1, IRAK2 is activated downstream of IRAK4 (Kawagoe et al. 2008). It has been suggested that IRAK1 activates IRAK2 (Wesche et al. 1999) but IRAK2 phosphorylation is observed in IRAK1–/– mouse macrophages while IRAK4 deficiency abrogates IRAK2 phosphorylation (Kawagoe et al. 2008), suggesting that activated IRAK4 phosphorylates IRAK2 as it does IRAK1. IL6 production in response to IL1beta is impaired in embryonic fibroblasts from IRAK1 or IRAK2 knockout mice and abrogated in IRAK1/2 dual knockouts (Kawagoe et al. 2007) suggesting that IRAK1 and IRAK2 are both involved in IL1R signaling downstream of IRAK4.
4 IRAK1, IRAK2 [cytosol] + p-S,2T-IRAK4:oligo-MyD88:TIRAP:activated TLR receptor [plasma membrane] => IRAK1/or IRAK2:p-IRAK4:MyD88 oligomer:Mal:activated TLR [plasma membrane]
Where:
  IRAK1, IRAK2 = any of IRAK1, IRAK2
  IRAK1/or IRAK2:p-IRAK4:MyD88 oligomer:Mal:activated TLR = complex of p-S,2T-IRAK4:oligo-MyD88:TIRAP:activated TLR receptor, 4 IRAK1/ IRAK2
  IRAK1/ IRAK2 = any of IRAK1, IRAK2
Evidence (PubMed): 9374458, 19224918, 21606490, 18438411, 12150927, 16024789, 17878161, 17890055, 20485341
Leads to: step 10, step 16

10. First phosphorylation of IRAK1 by IRAK4 bound to activated TLR:MyD88:Mal
First, IRAK1 is phosphorylated at Thr209 by IRAK4. This results in a conformational change of the kinase domain, permitting further phosphorylations to take place. Substitution of Thr209 by alanine results in a kinase-inactive IRAK1.
IRAK1:p-S,2T-IRAK4 :oligo-MyD88:MAL:activated TLR [plasma membrane] + 4 ATP [cytosol] => p-IRAK1:p-IRAK4:oligo-MyD88:MAL:activated TLR [plasma membrane] + 4 ADP [cytosol]
Catalysed by: IRAK1:p-S,2T-IRAK4 :oligo-MyD88:MAL:activated TLR [plasma membrane], protein serine/threonine kinase activity (active unit: p-T342,T345,S346-IRAK4) (EC 2.7.11.-)
Where:
  IRAK1:p-S,2T-IRAK4 :oligo-MyD88:MAL:activated TLR = complex of 4 IRAK1, p-S,2T-IRAK4:oligo-MyD88:TIRAP:activated TLR receptor
  p-IRAK1:p-IRAK4:oligo-MyD88:MAL:activated TLR = complex of 4 p-T209-IRAK1, p-S,2T-IRAK4:oligo-MyD88:TIRAP:activated TLR receptor
  p-T209-IRAK1: with O-phospho-L-threonine at 209
Evidence (PubMed): 11960013, 14625308
Leads to: step 11

11. Second phosphorylation of IRAK1 by IRAK4 bound to activated TLR:MyD88:TIRAP
Second, Thr387 in the activation loop is phosphorylated, leading to full enzymatic activity.
p-IRAK1:p-IRAK4:oligo-MyD88:MAL:activated TLR [plasma membrane] + 4 ATP [cytosol] => 4 ADP [cytosol] + pp-IRAK1:p-IRAK4:oligo-MyD88:MAL:activated TLR [plasma membrane]
Catalysed by: p-IRAK1:p-IRAK4:oligo-MyD88:MAL:activated TLR [plasma membrane], protein serine/threonine kinase activity (active unit: p-T342,T345,S346-IRAK4) (EC 2.7.11.-)
Where:
  pp-IRAK1:p-IRAK4:oligo-MyD88:MAL:activated TLR = complex of IRAK4:oligo-MyD88:TIRAP:activated TLR, 4 p-T209,387-IRAK1
  p-T209,387-IRAK1: with O-phospho-L-threonine at 209, O-phospho-L-threonine at 387
Evidence (PubMed): 14625308
Leads to: step 12

12. Multiple IRAK1 autophosphorylation steps
Phosphorylation of IRAK-1 is due to three sequential phosphorylation steps, which leads to full or hyper-phopshorylation of IRAK1. Under in vitro conditions these are all autophosphorylation events. First, Thr-209 is phosphorylated resulting in a conformational change of the kinase domain. Next, Thr-387 in the activation loop is phosphorylated, leading to full enzymatic activity. Several additional residues are phosphorylated in the proline-, serine-, and threonine-rich (ProST) region between the N-terminal death domain and kinase domain. Hyperphosphorylation of this region leads to dissociation of IRAK1 from the activated receptor complex. The kinase activity of IRAK1 is dispensable for IL1-induced NFkB and MAP kinase activation (Knop & Martin, 1999), unlike that of IRAK4 (Suzuki et al. 2002; Kozicak-Holbro et al. 2007), It has been suggested that IRAK1 primarily acts as an adaptor for TRAF6 (Conze et al. 2008).
pp-IRAK1:p-IRAK4:oligo-MyD88:MAL:activated TLR [plasma membrane] + 16 ATP [cytosol] => p-3S,3T-IRAK1:p-S,2T-IRAK4:oligo-MyD88:TIRAP:activated TLR [plasma membrane] + 16 ADP [cytosol]
Catalysed by: pp-IRAK1:p-IRAK4:oligo-MyD88:MAL:activated TLR [plasma membrane], protein serine/threonine kinase activity (active unit: p-T209,387-IRAK1) (EC 2.7.11.-)
Where:
  p-3S,3T-IRAK1:p-S,2T-IRAK4:oligo-MyD88:TIRAP:activated TLR = complex of 4 p-2S,S376,T,T209,T387-IRAK1, p-S,2T-IRAK4:oligo-MyD88:TIRAP:activated TLR receptor
  p-2S,S376,T,T209,T387-IRAK1: with O-phospho-L-threonine at 387, O-phospho-L-serine at 376, O-phospho-L-threonine at 209, 2 x O-phospho-L-serine, O-phospho-L-threonine
Evidence (PubMed): 17337443, 11923871, 14625308, 18347055, 10217414
Leads to: step 13

13. TRAF6 binds to hp- IRAK1
Hyperphosphorylated IRAK1, still within the receptor complex, binds TRAF6 through multiple regions including the death domain, the undefined domain and the C-terminal C1 domain (Li et al. 2001). The C-terminal region of IRAK-1 contains three potential TRAF6-binding sites; mutation of the amino acids (Glu544, Glu587, Glu706) in these sites to alanine greatly reduces activation of NFkappaB (Ye et al. 2002).
p-3S,3T-IRAK1:p-S,2T-IRAK4:oligo-MyD88:TIRAP:activated TLR [plasma membrane] + 4 TRAF6 [cytosol] => TRAF6:hp-IRAK1:p-IRAK4:oligo-MyD88:TIRAP:activated TLR [plasma membrane]
Where:
  TRAF6:hp-IRAK1:p-IRAK4:oligo-MyD88:TIRAP:activated TLR = complex of p-3S,3T-IRAK1:p-S,2T-IRAK4:oligo-MyD88:TIRAP:activated TLR, 4 TRAF6
Evidence (PubMed): 11287640, 12138165, 8837778, 12140561, 18070982
Leads to: step 14

14. Dissociation of hp-IRAK1:TRAF6 from the activated TLR:oligo-Myd88:TIRAP:p-IRAK4 complex
Hyperphosphorylated IRAK1 and TRAF6 are thought to dissociate from the activated receptor. (Gottipati et al. 2007) but the IRAK1:TRAF6 complex may remain associated with the membrane (Dong et al. 2006).
Phosphorylated IRAK2, like its paralog IRAK1, possibly dissociates from the activated receptor as shown here, although mechanism of IRAK2 activation by IRAK4 followed by TRAF6 binding remains to be deciphered.
TRAF6:hp-IRAK1:p-IRAK4:oligo-MyD88:TIRAP:activated TLR => p-S,2T-IRAK4:oligo-MyD88:TIRAP:activated TLR receptor + 4 TRAF6:hp-IRAK1
Takes place in: plasma membrane
Inhibited by: IRAK3 [cytosol]
Where:
  TRAF6:hp-IRAK1 = complex of p-2S,S376,T,T209,T387-IRAK1, TRAF6
Evidence (PubMed): 16831874, 14625308, 17890055
Leads to: step 15
Leads on, in another pathway, to: Pellino binds hp-IRAK1:TRAF6 upon TLR7/8 or 9 activation; IRAK2 induces TRAF6 oligomerization; Pellino binds hp-IRAK1:TRAF6

15. TRAF6 binds MEKK1
TRAF6 binding to MAPK kinase kinase 1 (MEKK1) is mediated by the adapter protein evolutionarily conserved signaling intermediate in Toll pathway or in short ECSIT (Kopp E et al 1999). Induced MEKK1 can activate both IKK alpha and IKK beta thus leading to induction of NF-kappa-B activation. MEKK1 was also shown to induce ERK1/2 and JNK activation [Yujiri T et al 1998].
Although TRAF6 interacts with several upstream mediators (IRAK1, IRAK2, TRIF), there is no data showing MEKK1 participating in the interaction with the TRAF6 activators. Therefore this reaction is simplified to include only TRAF6 and MEKK1.
MAP3K1 + TRAF6 => MEKK1:activated TRAF6
Takes place in: cytosol
Positive regulators: ECSIT
Where:
  MEKK1:activated TRAF6 = complex of MAP3K1, TRAF6
Evidence (PubMed): 10465784, 9689078, 9008162, 9836645
Follows, from another pathway: Dissociation of hp-IRAK1:TRAF6 or IRAK2:TRAF6-oligomer from the activated TLR5 or 10:oligo-Myd88:p-IRAK4 complex

16. Phosphorylation of IRAK2 bound to the activated IRAK4:MyD88 oligomer:TIRAP:activated TLR complex
IRAK4 deficient macrophages fail to induce IRAK2 phosphorylation (Kawagoe et al. 2008), suggesting that activated IRAK4 phosphorylates IRAK2 as it does IRAK1.
Phosphorylation sites of IRAK2 remain to be characterized.
IRAK2:p-S,2T-IRAK4:oligo-MyD88:Mal:activated TLR [plasma membrane] + 4 ATP [cytosol] => 4 ADP [cytosol] + p-IRAK2:p-IRAK4:oligo-MyD88:TIRAP:activated TLR [plasma membrane]
Catalysed by: IRAK2:p-S,2T-IRAK4:oligo-MyD88:Mal:activated TLR [plasma membrane], protein serine/threonine kinase activity (active unit: p-T342,T345,S346-IRAK4) (EC 2.7.11.-)
Where:
  IRAK2:p-S,2T-IRAK4:oligo-MyD88:Mal:activated TLR = complex of p-S,2T-IRAK4:oligo-MyD88:TIRAP:activated TLR receptor, 4 IRAK2
  p-IRAK2:p-IRAK4:oligo-MyD88:TIRAP:activated TLR = complex of 4 p-IRAK2, p-S,2T-IRAK4:oligo-MyD88:TIRAP:activated TLR receptor
  p-IRAK2: with phosphorylated residue
Evidence (PubMed): 18438411
Leads to: step 17

17. TRAF6 binds to p-IRAK2
IRAK-2 has two TRAF6 binding motifs that are responsible for initiating TRAF6 signaling transduction (Ye H et al 2002). IRAK2 point mutants with mutated TRAF6-binding motifs abrogate NFkB activation and are incapable to stimulate TRAF6 ubiquitination (Keating SE et al 2007).
p-IRAK2:p-IRAK4:oligo-MyD88:TIRAP:activated TLR [plasma membrane] + 4 TRAF6 [cytosol] => TRAF6:p-IRAK2 :p-IRAK4:oligo-MyD88:MAL:activated TLR [plasma membrane]
Where:
  TRAF6:p-IRAK2 :p-IRAK4:oligo-MyD88:MAL:activated TLR = complex of 4 TRAF6, p-IRAK2:p-IRAK4:oligo-MyD88:TIRAP:activated TLR
Evidence (PubMed): 12138165, 8837778, 12140561, 17878161, 18070982
Leads to: step 18

18. Dissociation of p-IRAK2:TRAF6 from the activated TLR:oligo-Myd88:TIRAP:p-IRAK4 complex
Hyperphosphorylated IRAK1 and TRAF6 are thought to dissociate from the activated receptor. (Gottipati et al. 2007) but the IRAK1:TRAF6 complex may remain associated with the membrane (Dong et al. 2006).
Phosphorylated IRAK2, like its paralog IRAK1, possibly dissociates from the activated receptor as shown here, although mechanism of IRAK2 activation by IRAK4 followed by TRAF6 binding remains to be deciphered.
TRAF6:p-IRAK2 :p-IRAK4:oligo-MyD88:MAL:activated TLR => p-S,2T-IRAK4:oligo-MyD88:TIRAP:activated TLR receptor + 4 TRAF6:p-IRAK2
Takes place in: plasma membrane
Where:
  TRAF6:p-IRAK2 = complex of p-IRAK2, TRAF6
Evidence (PubMed): 16831874, 14625308, 17890055

Members (sub-pathways included) (112): AGER, ALPK1, APP, ATF1, ATF2, BTK, BTRC, CASP8, CD14, CD36, CHUK, CREB1, CUL1, DUSP3, DUSP4, DUSP6, DUSP7, ECSIT, ELK1, FBXW11, FGA, FGB, FGG, FOS, HMGB1, IKBIP, IKBKB, IKBKG, IRAK1, IRAK2, IRAK3, IRAK4, JUN, LRRC14, LY96, MAP2K1, MAP2K3, MAP2K4, MAP2K6, MAP2K7, MAP3K1, MAP3K7, MAP3K8, MAPK1, MAPK10, MAPK11, MAPK14, MAPK3, MAPK7, MAPK8, MAPK9, MAPKAPK2, MAPKAPK3, MEF2A, MEF2C, MYD88, N4BP1, NFKB1, NFKB2, NFKBIA, NFKBIB, NKIRAS1, NKIRAS2, NLRC5, NLRX1, NOD1, NOD2, PELI1, PELI2, PELI3, PPP2CA, PPP2CB, PPP2R1A, PPP2R1B, PPP2R5D, RELA, RIPK2, RPS27A, RPS6KA1, RPS6KA2, RPS6KA3, RPS6KA5, S100A1, S100A12, S100A8, S100A9, S100B, SAA1, SIGIRR, SKP1, SOCS1, TAB1, TAB2, TAB3, TIFA, TIRAP, TLR1, TLR2, TLR4, TLR6, TNIP2, TP53, TRAF2, TRAF6, UBA52, UBB, UBC, UBE2N, UBE2V1, USP14, USP18, VRK3
Neisseria meningitidis MC58 genes: porB
Chlamydia trachomatis D/UW-3/CX genes: mip
Severe acute respiratory syndrome coronavirus 2 genes: N

Name of the pathway: MyD88:MAL(TIRAP) cascade initiated on plasma membrane
Reactome R-HSA-166058; GO: MyD88-dependent toll-like receptor signaling pathway (GO:0002755)

Part of: Toll Like Receptor 4 (TLR4) Cascade; Toll Like Receptor TLR1:TLR2 Cascade; Toll Like Receptor TLR6:TLR2 Cascade
Contains the pathways:
- IRAK1 recruits IKK complex
- MAP kinase activation
- IRAK2 mediated activation of TAK1 complex
- TAK1-dependent IKK and NF-kappa-B activation

The first known downstream component of TLR4 and TLR2 signaling is the adaptor MyD88. Another adapter MyD88-adaptor-like (Mal; also known as TIR-domain-containing adaptor protein or TIRAP) has also been described for TLR4 and TLR2 signaling. MyD88 comprises an N-terminal Death Domain (DD) and a C-terminal TIR, whereas Mal lacks the DD. The TIR homotypic interactions bring adapters into contact with the activated TLRs, whereas the DD modules recruit serine/threonine kinases such as interleukin-1-receptor-associated kinase (IRAK). Recruitment of these protein kinases is accompanied by phosphorylation, which in turn results in the interaction of IRAKs with TNF-receptor-associated factor 6 (TRAF6). The oligomerization of TRAF6 activates TAK1, a member of the MAP3-kinase family, and this leads to the activation of the IkB kinases. These kinases, in turn, phosphorylate IkB, leading to its proteolytic degradation and the translocation of NF-kB to the nucleus. Concomitantly, members of the activator protein-1 (AP-1) transcription factor family, Jun and Fos, are activated, and both AP-1 transcription factors and NF-kB are required for cytokine production, which in turn produces downstream inflammatory effects.
Evidence (PubMed): 15276183